Pathway candidate 1
Network design and analysis for multi-enzyme biocatalysis. Lisa Katharina Blaß, et al. BMC Bioinformatics. 2017;18:366. PMC5553788, F4

Pathway candidate 1. Synthesis of geranyl pyrophosphate via the mevalonate pathway
